Relations of Homo sapiens ARAF in PhosphoSitePlus, through Pathway Commons

ARAF changes the state of MAP2K1 [PMID 7565670, 7565795, 7731720, 7731726, 7929275, 7935411 and 144 more].
ARAF controls phosphorylation of BAD [PMID 10558990, 10611223, 10926925, 10976111, 11020382, 11085518 and 134 more]; MAP2K1 [PMID 7731726, 8131746, 8621729, 10206983, 10341237, 11042690 and 109 more]; NHERF2 [PMID 23186163, 23312004, 24719451, 25159151, 26251448, 26310448 and 1 more].
ARAF has its phosphorylation controlled by SRC [PMID 7542586, 8876196, 9020159, 9234708, 9823899, 10205168 and 20 more].
ARAF has its state changed by SRC [PMID 7542586, 8876196, 9020159, 9234708, 9823899, 10205168 and 26 more].